Pathway: peptidoglycan recycling
Organism: Pseudomonas fluorescens (strain ATCC BAA-477 / NRRL B-23932 / Pf-5)

Class: Cell wall biogenesis

Member: Anhydro-N-acetylmuramic acid kinase, gene anmK (PFL_5609), UniProt Q4K515, EC 2.7.1.170
  1,6-anhydro-N-acetyl-beta-muramate + ATP + H2O = N-acetyl-D-muramate 6-phosphate + ADP + H(+) [RHEA:24952]
  Function: Catalyzes the specific phosphorylation of 1,6-anhydro-N-acetylmuramic acid (anhMurNAc) with the simultaneous cleavage of the 1,6-anhydro ring, generating MurNAc-6-P. Is required for the utilization of anhMurNAc either imported from the medium or derived from its own cell wall murein, and thus plays a role in cell wall recycling.
  Evidence for the pathway: by sequence model
